Target: TRIM52
Organism: Homo sapiens
Identifier: Q96A61
Protein name: E3 ubiquitin-protein ligase TRIM52

Regulation collected from pathway and interaction resources:
- BIRC6+RPS27A complex activates TRIM52 [SIGNOR; PMID 34199813]
- BIRC6+UBA52 complex activates TRIM52 [SIGNOR; PMID 34199813]
- BIRC6+UBB complex activates TRIM52 [SIGNOR; PMID 34199813]
- BIRC6+UBC complex activates TRIM52 [SIGNOR; PMID 34199813]
- RPS27A+UBE2A complex activates TRIM52 [SIGNOR; PMID 34199813]
- RPS27A+UBE2B complex activates TRIM52 [SIGNOR; PMID 34199813]
- RPS27A+UBE2C complex activates TRIM52 [SIGNOR; PMID 34199813]
- RPS27A+UBE2D1 complex activates TRIM52 [SIGNOR; PMID 34199813]
- RPS27A+UBE2D2 complex activates TRIM52 [SIGNOR; PMID 34199813]
- RPS27A+UBE2D3 complex activates TRIM52 [SIGNOR; PMID 34199813]
- RPS27A+UBE2D4 complex activates TRIM52 [SIGNOR; PMID 34199813]
- RPS27A+UBE2E1 complex activates TRIM52 [SIGNOR; PMID 34199813]
- RPS27A+UBE2E2 complex activates TRIM52 [SIGNOR; PMID 34199813]
- RPS27A+UBE2E3 complex activates TRIM52 [SIGNOR; PMID 34199813]
- RPS27A+UBE2G1 complex activates TRIM52 [SIGNOR; PMID 34199813]
- RPS27A+UBE2G2 complex activates TRIM52 [SIGNOR; PMID 34199813]
- RPS27A+UBE2H complex activates TRIM52 [SIGNOR; PMID 34199813]
- RPS27A+UBE2I complex activates TRIM52 [SIGNOR; PMID 34199813]
- RPS27A+UBE2J1 complex activates TRIM52 [SIGNOR; PMID 34199813]
- RPS27A+UBE2J2 complex activates TRIM52 [SIGNOR; PMID 34199813]
- RPS27A+UBE2K complex activates TRIM52 [SIGNOR; PMID 34199813]
- RPS27A+UBE2L3 complex activates TRIM52 [SIGNOR; PMID 34199813]
- RPS27A+UBE2L5 complex activates TRIM52 [SIGNOR; PMID 34199813]
- RPS27A+UBE2L6 complex activates TRIM52 [SIGNOR; PMID 34199813]
- RPS27A+UBE2M complex activates TRIM52 [SIGNOR; PMID 34199813]
- RPS27A+UBE2N complex activates TRIM52 [SIGNOR; PMID 34199813]
- RPS27A+UBE2NL complex activates TRIM52 [SIGNOR; PMID 34199813]
- RPS27A+UBE2Q1 complex activates TRIM52 [SIGNOR; PMID 34199813]
- RPS27A+UBE2Q2 complex activates TRIM52 [SIGNOR; PMID 34199813]
- RPS27A+UBE2R2 complex activates TRIM52 [SIGNOR; PMID 34199813]
- RPS27A+UBE2S complex activates TRIM52 [SIGNOR; PMID 34199813]
- RPS27A+UBE2T complex activates TRIM52 [SIGNOR; PMID 34199813]
- RPS27A+UBE2U complex activates TRIM52 [SIGNOR; PMID 34199813]
- RPS27A+UBE2V1 complex activates TRIM52 [SIGNOR; PMID 34199813]
- RPS27A+UBE2V2 complex activates TRIM52 [SIGNOR; PMID 34199813]
- RPS27A+UBE2W complex activates TRIM52 [SIGNOR; PMID 34199813]
- RPS27A+UBE2Z complex activates TRIM52 [SIGNOR; PMID 34199813]
- UBA52+UBE2A complex activates TRIM52 [SIGNOR; PMID 34199813]
- UBA52+UBE2B complex activates TRIM52 [SIGNOR; PMID 34199813]
- UBA52+UBE2C complex activates TRIM52 [SIGNOR; PMID 34199813]
- UBA52+UBE2D1 complex activates TRIM52 [SIGNOR; PMID 34199813]
- UBA52+UBE2D2 complex activates TRIM52 [SIGNOR; PMID 34199813]
- UBA52+UBE2D3 complex activates TRIM52 [SIGNOR; PMID 34199813]
- UBA52+UBE2D4 complex activates TRIM52 [SIGNOR; PMID 34199813]
- UBA52+UBE2E1 complex activates TRIM52 [SIGNOR; PMID 34199813]
- UBA52+UBE2E2 complex activates TRIM52 [SIGNOR; PMID 34199813]
- UBA52+UBE2E3 complex activates TRIM52 [SIGNOR; PMID 34199813]
- UBA52+UBE2G1 complex activates TRIM52 [SIGNOR; PMID 34199813]
- UBA52+UBE2G2 complex activates TRIM52 [SIGNOR; PMID 34199813]
- UBA52+UBE2H complex activates TRIM52 [SIGNOR; PMID 34199813]
- UBA52+UBE2I complex activates TRIM52 [SIGNOR; PMID 34199813]
- UBA52+UBE2J1 complex activates TRIM52 [SIGNOR; PMID 34199813]
- UBA52+UBE2J2 complex activates TRIM52 [SIGNOR; PMID 34199813]
- UBA52+UBE2K complex activates TRIM52 [SIGNOR; PMID 34199813]
- UBA52+UBE2L3 complex activates TRIM52 [SIGNOR; PMID 34199813]
- UBA52+UBE2L5 complex activates TRIM52 [SIGNOR; PMID 34199813]
- UBA52+UBE2L6 complex activates TRIM52 [SIGNOR; PMID 34199813]
- UBA52+UBE2M complex activates TRIM52 [SIGNOR; PMID 34199813]
- UBA52+UBE2N complex activates TRIM52 [SIGNOR; PMID 34199813]
- UBA52+UBE2NL complex activates TRIM52 [SIGNOR; PMID 34199813]
- UBA52+UBE2Q1 complex activates TRIM52 [SIGNOR; PMID 34199813]
- UBA52+UBE2Q2 complex activates TRIM52 [SIGNOR; PMID 34199813]
- UBA52+UBE2R2 complex activates TRIM52 [SIGNOR; PMID 34199813]
- UBA52+UBE2S complex activates TRIM52 [SIGNOR; PMID 34199813]
- UBA52+UBE2T complex activates TRIM52 [SIGNOR; PMID 34199813]
- UBA52+UBE2U complex activates TRIM52 [SIGNOR; PMID 34199813]
- UBA52+UBE2V1 complex activates TRIM52 [SIGNOR; PMID 34199813]
- UBA52+UBE2V2 complex activates TRIM52 [SIGNOR; PMID 34199813]
- UBA52+UBE2W complex activates TRIM52 [SIGNOR; PMID 34199813]
- UBA52+UBE2Z complex activates TRIM52 [SIGNOR; PMID 34199813]
- UBB+UBE2A complex activates TRIM52 [SIGNOR; PMID 34199813]
- UBB+UBE2B complex activates TRIM52 [SIGNOR; PMID 34199813]
- UBB+UBE2C complex activates TRIM52 [SIGNOR; PMID 34199813]
- UBB+UBE2D1 complex activates TRIM52 [SIGNOR; PMID 34199813]
- UBB+UBE2D2 complex activates TRIM52 [SIGNOR; PMID 34199813]
- UBB+UBE2D3 complex activates TRIM52 [SIGNOR; PMID 34199813]
- UBB+UBE2D4 complex activates TRIM52 [SIGNOR; PMID 34199813]
- UBB+UBE2E1 complex activates TRIM52 [SIGNOR; PMID 34199813]
- UBB+UBE2E2 complex activates TRIM52 [SIGNOR; PMID 34199813]
- UBB+UBE2E3 complex activates TRIM52 [SIGNOR; PMID 34199813]
- UBB+UBE2G1 complex activates TRIM52 [SIGNOR; PMID 34199813]
- UBB+UBE2G2 complex activates TRIM52 [SIGNOR; PMID 34199813]
- UBB+UBE2H complex activates TRIM52 [SIGNOR; PMID 34199813]
- UBB+UBE2I complex activates TRIM52 [SIGNOR; PMID 34199813]
- UBB+UBE2J1 complex activates TRIM52 [SIGNOR; PMID 34199813]
- UBB+UBE2J2 complex activates TRIM52 [SIGNOR; PMID 34199813]
- UBB+UBE2K complex activates TRIM52 [SIGNOR; PMID 34199813]
- UBB+UBE2L3 complex activates TRIM52 [SIGNOR; PMID 34199813]
- UBB+UBE2L5 complex activates TRIM52 [SIGNOR; PMID 34199813]
- UBB+UBE2L6 complex activates TRIM52 [SIGNOR; PMID 34199813]
- UBB+UBE2M complex activates TRIM52 [SIGNOR; PMID 34199813]
- UBB+UBE2N complex activates TRIM52 [SIGNOR; PMID 34199813]
- UBB+UBE2NL complex activates TRIM52 [SIGNOR; PMID 34199813]
- UBB+UBE2Q1 complex activates TRIM52 [SIGNOR; PMID 34199813]
- UBB+UBE2Q2 complex activates TRIM52 [SIGNOR; PMID 34199813]
- UBB+UBE2R2 complex activates TRIM52 [SIGNOR; PMID 34199813]
- UBB+UBE2S complex activates TRIM52 [SIGNOR; PMID 34199813]
- UBB+UBE2T complex activates TRIM52 [SIGNOR; PMID 34199813]
- UBB+UBE2U complex activates TRIM52 [SIGNOR; PMID 34199813]
- UBB+UBE2V1 complex activates TRIM52 [SIGNOR; PMID 34199813]
- UBB+UBE2V2 complex activates TRIM52 [SIGNOR; PMID 34199813]
- UBB+UBE2W complex activates TRIM52 [SIGNOR; PMID 34199813]
- UBB+UBE2Z complex activates TRIM52 [SIGNOR; PMID 34199813]
- UBC+UBE2A complex activates TRIM52 [SIGNOR; PMID 34199813]
- UBC+UBE2B complex activates TRIM52 [SIGNOR; PMID 34199813]
- UBC+UBE2C complex activates TRIM52 [SIGNOR; PMID 34199813]
- UBC+UBE2D1 complex activates TRIM52 [SIGNOR; PMID 34199813]
- UBC+UBE2D2 complex activates TRIM52 [SIGNOR; PMID 34199813]
- UBC+UBE2D3 complex activates TRIM52 [SIGNOR; PMID 34199813]
- UBC+UBE2D4 complex activates TRIM52 [SIGNOR; PMID 34199813]
- UBC+UBE2E1 complex activates TRIM52 [SIGNOR; PMID 34199813]
- UBC+UBE2E2 complex activates TRIM52 [SIGNOR; PMID 34199813]
- UBC+UBE2E3 complex activates TRIM52 [SIGNOR; PMID 34199813]
- UBC+UBE2G1 complex activates TRIM52 [SIGNOR; PMID 34199813]
- UBC+UBE2G2 complex activates TRIM52 [SIGNOR; PMID 34199813]
- UBC+UBE2H complex activates TRIM52 [SIGNOR; PMID 34199813]
- UBC+UBE2I complex activates TRIM52 [SIGNOR; PMID 34199813]
- UBC+UBE2J1 complex activates TRIM52 [SIGNOR; PMID 34199813]
- UBC+UBE2J2 complex activates TRIM52 [SIGNOR; PMID 34199813]
- UBC+UBE2K complex activates TRIM52 [SIGNOR; PMID 34199813]
- UBC+UBE2L3 complex activates TRIM52 [SIGNOR; PMID 34199813]
- UBC+UBE2L5 complex activates TRIM52 [SIGNOR; PMID 34199813]
- UBC+UBE2L6 complex activates TRIM52 [SIGNOR; PMID 34199813]
- UBC+UBE2M complex activates TRIM52 [SIGNOR; PMID 34199813]
- UBC+UBE2N complex activates TRIM52 [SIGNOR; PMID 34199813]
- UBC+UBE2NL complex activates TRIM52 [SIGNOR; PMID 34199813]
- UBC+UBE2Q1 complex activates TRIM52 [SIGNOR; PMID 34199813]
- UBC+UBE2Q2 complex activates TRIM52 [SIGNOR; PMID 34199813]
- UBC+UBE2R2 complex activates TRIM52 [SIGNOR; PMID 34199813]
- UBC+UBE2S complex activates TRIM52 [SIGNOR; PMID 34199813]
- UBC+UBE2T complex activates TRIM52 [SIGNOR; PMID 34199813]
- UBC+UBE2U complex activates TRIM52 [SIGNOR; PMID 34199813]
- UBC+UBE2V1 complex activates TRIM52 [SIGNOR; PMID 34199813]
- UBC+UBE2V2 complex activates TRIM52 [SIGNOR; PMID 34199813]
- UBC+UBE2W complex activates TRIM52 [SIGNOR; PMID 34199813]
- UBC+UBE2Z complex activates TRIM52 [SIGNOR; PMID 34199813]
- AR (Androgen receptor) regulates transcription of TRIM52 [HTRIdb; PMID 20610535]

Intercellular roles and location: intracellular